Pyruvate fermentation to lactate in Alligator mississippiensis (American alligator)

Class: Fermentation

Sub-pathway: (S)-lactate from pyruvate
Step 1 of 1: L-lactate dehydrogenase A chain, gene LDHA, UniProt Q9PW06, EC 1.1.1.27
  (S)-lactate + NAD(+) <=> pyruvate + NADH + H(+) [RHEA:23444]
  Location: Cytoplasm
  Evidence for the pathway: by similarity
Step 1 of 1: L-lactate dehydrogenase B chain, gene LDHB, UniProt Q9PW05, EC 1.1.1.27
  (S)-lactate + NAD(+) <=> pyruvate + NADH + H(+) [RHEA:23444]
  Location: Cytoplasm
  Evidence for the pathway: by similarity
